Signaling pathway diagram of ApoJ action in NRVCs
Apolipoprotein-J prevents angiotensin II-induced apoptosis in neonatal rat ventricular cells. Yanzhuo Ma, et al. Lipids Health Dis. 2015;14:114. PMC4578334, Fig. 4

Signaling pathway diagram of ApoJ action in NRVCs. 1) In control adenovirus-infected cells, AngII stimulates phosphorylation of MAPK and Akt, which enables the activation of NF-κB and NADPH oxidase and consequently induction of apoptosis in NRVCs. 2) In NRVCs, p38 MAPK, NF-κB, Akt and NADPH oxidase activated by AngII are blocked by overexpression of ApoJ
